Glutamate synthase [NADPH] large chain (gltB, PA5036); also called Glutamate synthase subunit alpha, GLTS alpha chain, NADPH-GOGAT

Organism: Pseudomonas aeruginosa PAO1
General function: Involved in catalytic activity
Specific function: 2 L-glutamate + NADP(+) = L-glutamine + 2- oxoglutarate + NADPH

Pathways
Alanine, aspartate and glutamate metabolism (pae00250); Metabolic pathways (pae01100); Microbial metabolism in diverse environments (pae01120); Nitrogen metabolism (pae00910)

Metabolites
alpha-Ketoglutarate; Ammonia; Hydrogen ion; L-Glutamate; L-Glutamine; NAD; NADH; NADP; NADPH; Oxoglutaric acid; Water

Gene Ontology
Function: catalytic activity; glutamate synthase activity; oxidoreductase activity; oxidoreductase activity, acting on the CH-NH2 group of donors
Process: cellular amino acid and derivative metabolic process; cellular amino acid metabolic process; cellular metabolic process; glutamate biosynthetic process; glutamate metabolic process; glutamine family amino acid metabolic process; metabolic process; nitrogen compound metabolic process; oxidation reduction